Reaction: 86 L-alanine (MNXM1105732) + 87 L-leucine (MNXM1106761) + 15 L-histidine (MNXM1107769) + 59 L-asparagine (MNXM1107821) + 35 L-proline (MNXM114) + 72 L-lysine (MNXM1364268) + 31 L-aspartate (MNXM1364497) + 56 L-threonine (MNXM142) + 72 L-valine (MNXM199) + 92 glycine (MNXM29) + 64 L-glutamine (MNXM37) + 4306 ATP (MNXM3) + 61 L-isoleucine (MNXM728337) + 51 L-serine (MNXM737787) + 34 L-cysteine (MNXM738068) + 25 L-methionine (MNXM738804) + 41 L-arginine (MNXM739527) + 36 L-glutamate (MNXM741173) + 17 L-tryptophan (MNXM741553) + 38 L-phenylalanine (MNXM741664) + 27 L-tyrosine (MNXM76) = 1000 PROT (MNXM12768) + 4306 ADP (MNXM40333) + 4306 phosphate (MNXM9)
Not balanced or not checked.

The same reaction in each source database:
- ModelSEED: 430.6 ATP + 3.6 L-Glutamate + 9.2 Glycine + 8.6 L-Alanine + 7.2 L-Lysine + 3.1 L-Aspartate + 4.1 L-Arginine + 6.4 L-Glutamine + 5.1 L-Serine + 2.5 L-Methionine + 1.7 L-Tryptophan + 3.8 L-Phenylalanine + 2.7 L-Tyrosine + 3.4 L-Cysteine + 8.7 L-Leucine + 1.5 L-Histidine + 3.5 L-Proline + 5.9 L-Asparagine + 7.2 L-Valine + 5.6 L-Threonine + 6.1 L-Isoleucine = 430.6 ADP + 430.6 Phosphate + 100 PROT

Names: protein biosynthesis; rll_485

Source identifiers: ModelSEED rxn11295
MetaNetX MNXR144748
